Left side:
- N(6)-methyl-L-lysyl-[protein]: GENERIC:13053; reactive part N(6)-methyl-L-lysine residue (CHEBI:61929)
- A [hydrogen acceptor]: CHEBI:13193; formula R, charge 0; SMILES *
- H2O [water]: CHEBI:15377; formula H2O, charge 0; SMILES O
Right side:
- L-lysyl-[protein]: GENERIC:9752; reactive part L-lysine residue (CHEBI:29969)
- formaldehyde: CHEBI:16842; formula CH2O, charge 0; SMILES C=O
- AH2 [hydrogen donor]: CHEBI:17499; formula H2R, charge 0; SMILES [H]*[H]
Reaction SMILES (left to right): *N[C@@H](CCCC[NH2+]C)C(*)=O.*.[H]O[H]>>*N[C@@H](CCCC[NH3+])C(*)=O.[H]C([H])=O.[H]*[H]
Status: approved, chemically balanced.

These participants make up RHEA:59268: N(6)-methyl-L-lysyl-[protein] + A + H2O = L-lysyl-[protein] + formaldehyde + AH2
Cross-references: KEGG R12464
General form of 1 reaction(s):
- N(6)-methyl-L-lysyl(4)-[histone H3] + A + H2O = L-lysyl(4)-[histone H3] + formaldehyde + AH2 (RHEA:60256)
